alpha-iso-cubebenol
Homo sapiens, Comparative Toxicogenomics Database, MeSH C571662

Alpha-iso-cubebenol results in increased expression of mRNA:
- CREB1, HMOX1, NFE2L2 (PMID 24997245)

Alpha-iso-cubebenol results in increased expression of protein:
- HMOX1, NQO1 (PMID 24997245)

Alpha-iso-cubebenol results in increased phosphorylation of protein:
- CREB1 (PMID 24997245)

Alpha-iso-cubebenol affects the localization of protein:
- NFE2L2 (PMID 24997245)

Interactions in context:
- alpha-iso-cubebenol inhibits the reaction [Oxidopamine affects the localization of AIFM1 protein] (PMID 24997245)
- alpha-iso-cubebenol inhibits the reaction [Oxidopamine results in increased phosphorylation of MAPK1 protein] (PMID 24997245)
- alpha-iso-cubebenol inhibits the reaction [Oxidopamine results in increased phosphorylation of MAPK3 protein] (PMID 24997245)

Effects on cell and tissue processes:
- alpha-iso-cubebenol inhibits the reaction [Oxidopamine results in increased apoptotic process], in Neurons, Cell Line, Tumor (PMID 24997245)
- CREB1 mutant form inhibits the reaction [alpha-iso-cubebenol inhibits the reaction [Oxidopamine results in increased apoptotic process]], in Neurons, Cell Line, Tumor (PMID 24997245)
- NFE2L2 mutant form inhibits the reaction [alpha-iso-cubebenol inhibits the reaction [Oxidopamine results in increased apoptotic process]], in Neurons, Cell Line, Tumor (PMID 24997245)
- alpha-iso-cubebenol inhibits the reaction [Oxidopamine results in increased autophagy of mitochondrion], in Neurons, Cell Line, Tumor (PMID 24997245)
- alpha-iso-cubebenol inhibits the reaction [Oxidopamine results in increased reactive oxygen species metabolic process], in Neurons, Cell Line, Tumor (PMID 24997245)
